chelerythrine
Cricetulus griseus, Comparative Toxicogenomics Database, MeSH C016299

Effects on cell and tissue processes:
- chelerythrine results in increased positive regulation of apoptotic DNA fragmentation, in CHO Cells (PMID 9727944)
- chelerythrine affects regulation of glycolytic process, in CHO Cells (PMID 9727944)
- [chelerythrine affects regulation of glycolytic process] which results in increased abundance of fructose-1,6-diphosphate, in CHO Cells (PMID 9727944)
